An enzyme class
Reactions measured:
- NAD+ + L-Lactate <-> Pyruvate + NADH + H+
- NAD+ + L-Malate <-> NADH + H+ + Oxaloacetate
- NAD+ + D-Lactate <-> Pyruvate + NADH + H+
- NAD+ + D-Glycerate <-> NADH + H+ + 3-Hydroxypyruvate
- NAD+ + 2-Hydroxybutyrate <-> NADH + H+ + 2-Oxobutyrate
- NAD+ + Phenyllactate <-> NADH + H+ + Phenylpyruvate
- NADH + H+ + 2-Oxoadipate <-> NAD+ + 2-Hydroxyadipate
- NAD+ + Hydroxymalonate <-> NADH + H+ + Oxomalonate
- NAD+ + 3-Mercaptolactate <-> NADH + H+ + 3-Mercaptopyruvate
- L-Lactate + 3-Acetylpyridine-adenine dinucleotide <-> Pyruvate + H+ + Reduced 3-acetylpyridine-adenine dinucleotide
- NADH + H+ + 2-Oxoglutarate <-> NAD+ + 2-Hydroxyglutarate
- NADH + H+ + 4-Methyl-2-oxopentanoate <-> NAD+ + 2-Hydroxyisocaproate
- NADH + H+ + 2-Oxopentanoate <-> NAD+ + 2-Hydroxyvalerate
- NADH + H+ + Phenylpyruvate <-> NAD+ + 2-Hydroxy-3-phenylpropanoic acid
- NADH + H+ + 3-Hydroxypyruvate <-> NAD+ + Glycerate
- NADH + H+ + alpha-Ketovaline <-> NAD+ + Hydroxyisovalerate
- NAD+ + 2-Oxooctanoate <-> NADH + H+ + 2-Hydroxyoctanoate
- NADH + H+ + 2-Oxohexanoate <-> NAD+ + 2-Hydroxyhexanoate
- NADH + H+ + 2-Oxo-4-aminobutyrate <-> NAD+ + 4-Amino-2-hydroxybutanoate
- NADH + H+ + 6-Amino-2-oxohexanoate <-> NAD+ + 6-Amino-2-hydroxyhexanoate
- Pyruvate + H+ + Deamino-NADH <-> L-Lactate + Deamino-NAD+
- Pyruvate + H+ + NADPH <-> NADP+ + L-Lactate

EC 1.1.1.27, L-lactate dehydrogenase (SABIO-RK enzyme)
Other names: (S)-lactate:NAD+ oxidoreductase; lactic acid dehydrogenase; L(+)-nLDH; L-(+)-lactate dehydrogenase; L-lactic dehydrogenase; L-lactic acid dehydrogenase; lactate dehydrogenase; lactate dehydrogenase NAD+-dependent; lactic dehydrogenase; NAD+-lactate dehydrogenase
Class: Oxidoreductases > Acting on the CH-OH group of donors > With NAD(+) or NADP(+) as acceptor